Sorafenib
Rattus norvegicus, Comparative Toxicogenomics Database, MeSH D000077157

Sorafenib results in decreased expression of mRNA:
- Acta2, Col1a1, Serpinh1 (PMID 24321339)
- Actg2, Pdgfrb, Rock1 (PMID 19338580)
- Nos2, Nos3 (PMID 33503445)

Sorafenib results in decreased expression of protein:
- Gpx4, Slc7a11 (PMID 38884142)
- Cdkn1b (PMID 21693435)
- Pecam1 (PMID 33503445)
- Rock1 (PMID 19338580)

Sorafenib results in increased expression of protein:
- Ece1, Edn1, Ednrb (PMID 33503445)
- Rock1 (PMID 19338580)
- Slc5a2 (PMID 38884142)

Sorafenib results in decreased phosphorylation of protein:
- Map2k1, Map2k2, Mapk1, Mapk3 (PMID 17341847)

Sorafenib results in increased phosphorylation of protein:
- Mapk1, Mapk3 (PMID 26333016)
- Msn (PMID 19338580)
- Rela (PMID 38884142)

Sorafenib results in increased expression of mRNA:
- Hmgb1, Slc5a2 (PMID 38884142)
- Ednrb (PMID 33503445)

Sorafenib results in increased secretion of protein:
- Il1b, Il6, Tnf (PMID 38884142)

Sorafenib results in decreased expression of protein modified form:
- Mapk1, Mapk3 (PMID 21693435)

Sorafenib results in decreased activity of protein:
- Braf (PMID 17341847)

Sorafenib results in increased cleavage of protein:
- Casp3 (PMID 38884142)

Interactions in context:
- [Sorafenib co-treated with Methionine] inhibits the reaction [Diethylnitrosamine results in increased phosphorylation of AKT1 protein] (PMID 38367245)
- Sorafenib inhibits the reaction [Diethylnitrosamine results in increased expression of CALD1 protein] (PMID 36731809)
- empagliflozin inhibits the reaction [Sorafenib results in increased cleavage of CASP3 protein] (PMID 38884142)
- Sorafenib inhibits the reaction [[Theophylline results in increased abundance of Cyclic AMP] which results in increased expression of CCND1 protein] (PMID 21693435)
- Sorafenib inhibits the reaction [TSC2 protein mutant form results in increased expression of CCND1 protein] (PMID 21813464)
- Sorafenib inhibits the reaction [[Theophylline results in increased abundance of Cyclic AMP] which results in increased expression of CDKN1B protein] (PMID 21693435)
- [Sorafenib co-treated with Methionine] inhibits the reaction [Diethylnitrosamine results in decreased expression of DUSP3 mRNA] (PMID 38367245)
- Sorafenib affects the reaction [TSC2 protein mutant form results in increased expression of EIF4EBP1 protein modified form] (PMID 21813464)
- [Sorafenib co-treated with Methionine] inhibits the reaction [Diethylnitrosamine results in increased activity of GPT protein] (PMID 38367245)
- dapagliflozin inhibits the reaction [Sorafenib results in decreased expression of GPX4 protein] (PMID 38884142)
- empagliflozin inhibits the reaction [Sorafenib results in decreased expression of GPX4 protein] (PMID 38884142)
- SLC5A2 protein affects the reaction [Sorafenib results in decreased expression of GPX4 protein] (PMID 38884142)
- 3-(4-methylphenylsulfonyl)-2-propenenitrile inhibits the reaction [Sorafenib results in increased secretion of HMGB1 protein] (PMID 38884142)
- dapagliflozin inhibits the reaction [Sorafenib results in increased secretion of HMGB1 protein] (PMID 38884142)
- empagliflozin inhibits the reaction [Sorafenib results in increased secretion of HMGB1 protein] (PMID 38884142)
- Sorafenib affects the expression of and results in increased secretion of HMGB1 protein (PMID 38884142)
- empagliflozin inhibits the reaction [Sorafenib results in increased secretion of IL1B protein] (PMID 38884142)
- empagliflozin inhibits the reaction [Sorafenib results in increased secretion of IL6 protein] (PMID 38884142)
- Sorafenib affects the reaction [TSC2 protein mutant form results in increased expression of MAPK1 protein modified form] (PMID 21813464)
- [Sorafenib co-treated with Methionine] inhibits the reaction [Diethylnitrosamine results in increased phosphorylation of MAPK1 protein] (PMID 38367245)
- Sorafenib results in decreased phosphorylation of and results in decreased activity of MAPK1 protein (PMID 19338580)
- Sorafenib affects the reaction [TSC2 protein mutant form results in increased expression of MAPK3 protein modified form] (PMID 21813464)
- [Sorafenib co-treated with Methionine] inhibits the reaction [Diethylnitrosamine results in increased phosphorylation of MAPK3 protein] (PMID 38367245)
- Sorafenib results in decreased phosphorylation of and results in decreased activity of MAPK3 protein (PMID 19338580)
- Sorafenib inhibits the reaction [Diethylnitrosamine results in increased phosphorylation of NOS3 protein] (PMID 36731809)
- Sorafenib results in decreased phosphorylation of and results in decreased activity of PDGFRB protein (PMID 19338580)
- 3-(4-methylphenylsulfonyl)-2-propenenitrile inhibits the reaction [Sorafenib results in increased phosphorylation of RELA protein] (PMID 38884142)
- empagliflozin inhibits the reaction [Sorafenib results in increased phosphorylation of RELA protein] (PMID 38884142)
- SLC5A2 protein affects the reaction [Sorafenib results in decreased expression of SLC7A11 protein] (PMID 38884142)
- dapagliflozin inhibits the reaction [Sorafenib results in decreased expression of SLC7A11 protein] (PMID 38884142)
- empagliflozin inhibits the reaction [Sorafenib results in decreased expression of SLC7A11 protein] (PMID 38884142)
- empagliflozin inhibits the reaction [Sorafenib results in increased secretion of TNF protein] (PMID 38884142)
- Sorafenib inhibits the reaction [Diethylnitrosamine results in increased expression of VEGFA protein] (PMID 36731809)

Effects on cell and tissue processes:
- [Methionine co-treated with Sorafenib] inhibits the reaction [Diethylnitrosamine results in increased alkaline phosphatase activity], in Serum (PMID 38367245)
- Sorafenib results in increased apoptotic process, in Cell Line, Tumor (PMID 17341847)
- Sorafenib results in decreased ATP biosynthetic process, in Hepatocytes, Cells, Cultured (PMID 29655783)
- [Methionine co-treated with Sorafenib] inhibits the reaction [Diethylnitrosamine results in increased cell growth], in Liver (PMID 38367245)
- Sorafenib results in decreased cell population proliferation, in Cell Line, Tumor (PMID 17341847)
- empagliflozin inhibits the reaction [Sorafenib results in decreased cellular metabolic process], in Myocytes, Cardiac, Cell Line, Transformed (PMID 38884142)
- SLC5A2 protein affects the reaction [Sorafenib results in decreased cellular metabolic process], in Myocytes, Cardiac, Cell Line, Transformed (PMID 38884142)
- Sorafenib results in decreased cellular metabolic process, in Myocytes, Cardiac, Cell Line, Transformed (PMID 38884142)
- [Sorafenib co-treated with Methionine] promotes the reaction [[Diethylnitrosamine results in increased detection of oxidative stress] which results in increased abundance of Malondialdehyde], in Liver (PMID 38367245)
- Sorafenib affects establishment of endothelial barrier, in Mesenteric Arteries (PMID 33503445)
- [Sorafenib affects establishment of endothelial barrier] which results in decreased expression of PECAM1 protein, in Mesenteric Arteries (PMID 33503445)
- Sorafenib inhibits the reaction [Diethylnitrosamine affects glomerular endothelium fenestra], in Liver (PMID 36731809)
- [Sorafenib co-treated with Methionine] inhibits the reaction [Diethylnitrosamine results in increased histone H3-K27 trimethylation], in Liver (PMID 38367245)
- Methionine inhibits the reaction [Sorafenib promotes the reaction [Diethylnitrosamine results in decreased histone H3-K36 dimethylation]], in Liver (PMID 38367245)
- Sorafenib inhibits the reaction [Methionine promotes the reaction [Diethylnitrosamine results in decreased histone H3-K36 dimethylation]], in Liver (PMID 38367245)
- Sorafenib promotes the reaction [Diethylnitrosamine results in decreased histone H3-K36 dimethylation], in Liver (PMID 38367245)
- [Methionine co-treated with Sorafenib] inhibits the reaction [Diethylnitrosamine results in decreased histone H3-K36 trimethylation], in Liver (PMID 38367245)
- [Methionine co-treated with Sorafenib] inhibits the reaction [Diethylnitrosamine results in increased L-aspartate:2-oxoglutarate aminotransferase activity], in Serum (PMID 38367245)
- [Methionine co-treated with Sorafenib] inhibits the reaction [Diethylnitrosamine results in increased necrotic cell death], in Liver (PMID 38367245)
- Sorafenib affects nitric oxide metabolic process, in Mesenteric Arteries (PMID 33503445)
- [Sorafenib affects nitric oxide metabolic process] which results in decreased abundance of Nitrites, in Mesenteric Arteries (PMID 33503445)
- Sorafenib affects regulation of blood pressure, in Cardiovascular System (PMID 33503445)
- SB 203580 inhibits the reaction [Sorafenib promotes the reaction [sarafotoxins s6 results in increased vasoconstriction]], in Mesenteric Arteries (PMID 33503445)
- Sorafenib promotes the reaction [Methoxamine results in increased vasoconstriction], in Aorta (PMID 19338580)
- Sorafenib promotes the reaction [sarafotoxins s6 results in increased vasoconstriction], in Mesenteric Arteries (PMID 33503445)
- U 0126 inhibits the reaction [Sorafenib promotes the reaction [sarafotoxins s6 results in increased vasoconstriction]], in Mesenteric Arteries (PMID 33503445)
- Sorafenib inhibits the reaction [Acetylcholine results in increased vasodilation], in Mesenteric Arteries (PMID 33503445)
